superpathway of avenacin A biosynthesis

Organisms with evidence: Kalanchoe daigremontiana, Solanum lycopersicum, Bruguiera gymnorhiza, Rhizophora stylosa, Panax ginseng, Avena strigosa, Kandelia candel, Gentiana straminea, Medicago truncatula, Arabidopsis thaliana, Glycyrrhiza glabra, Catharanthus roseus, Ruta graveolens
Source: MetaCyc
The source copy stores no step order; order and directions below are inferred from shared metabolites.

Identifier: PWY-7476
Pathway class: Triterpenoid Biosynthesis
Sub-pathways: N-methylanthraniloyl-beta-D-glucopyranose biosynthesis; des-methyl avenacin A-1 biosynthesis; avenacin A-2 biosynthesis; avenacin A-1 biosynthesis
Linked pathways: benzoate -> benzoate biosynthesis I (CoA-dependent, beta-oxidative); (3S)-2,3-epoxy-2,3-dihydrosqualene -> epoxysqualene biosynthesis
Expected taxonomic range: Avena
Expected taxonomic range: Avena

Steps:
1. (3S)-2,3-epoxy-2,3-dihydrosqualene => β-amyrin (EC 5.4.99.39; RXN-7570)
   enzyme: β-amyrin synthase [Kalanchoe daigremontiana], encoded by TAS (E2IUA6), FRS (E2IUA8), GLS (E2IUA7)
   enzyme: β-amyrin synthase [Solanum lycopersicum], encoded by TTS1 (E7DN63), TTS2 (E7DN64)
   enzyme: β-amyrin synthase, gene not recorded
   enzyme: β-amyrin synthase [Bruguiera gymnorhiza], encoded by BgbAS (A8CDT2)
   enzyme: β-amyrin synthase [Rhizophora stylosa], encoded by RsM2 (A8C981), RsM1 (A8C980)
   enzyme: β-amyrin synthase [Panax ginseng], encoded by OSCPNY1 (O82140)
   enzyme: β-amyrin synthase [Avena strigosa], encoded by SAD1 (Q93WU1)
   enzyme: β-amyrin synthase [Kandelia candel], encoded by KcMS (Q05K37)
   enzyme: β-amyrin synthase [Gentiana straminea], encoded by AS1 (C1K2M2)
   enzyme: β-amyrin synthase [Medicago truncatula], encoded by bas1 (Q8GSL7)
   enzyme: beta-amyrin synthase [Arabidopsis thaliana], encoded by LUP1, LUP2
   enzyme: beta-amyrin synthase [Glycyrrhiza glabra], encoded by bAS1
   enzyme: beta-amyrin synthase [Catharanthus roseus], encoded by AS (I1Z9G0)
2. β-amyrin + a reduced [NADPH-hemoprotein reductase] + oxygen => 12,13β-epoxy-β-amyrin + an oxidized [NADPH-hemoprotein reductase] + H2O (EC 1.14.14.-; RXN-15383)
   enzyme: cytochrome P450 dependent β-amyrin 12,13β-epoxidase [Avena strigosa], encoded by CYP51H10 (A1BQV1)
3. 12,13β-epoxy-β-amyrin + a reduced [NADPH-hemoprotein reductase] + oxygen => 12,13β-epoxy-16β-hydroxy-β-amyrin + an oxidized [NADPH-hemoprotein reductase] + H2O (EC 1.14.14.-; RXN-15384)
   enzyme: cytochrome P450 dependent 12,13β-epoxy-β-amyrin hydroxylase [Avena strigosa], encoded by CYP51H10 (A1BQV1)
4. β-amyrin + a reduced [NADPH-hemoprotein reductase] + oxygen => maniladiol + an oxidized [NADPH-hemoprotein reductase] + H2O (EC 1.14.14.63; RXN-15385)
   enzyme: cytochrome P450 dependent β-amyrin 16β-hydroxylase [Avena strigosa], encoded by CYP51H10 (A1BQV1)
   follows step 1
5. maniladiol + a reduced [NADPH-hemoprotein reductase] + oxygen => 12,13β-epoxy-16β-hydroxy-β-amyrin + an oxidized [NADPH-hemoprotein reductase] + H2O (EC 1.14.14.-; RXN-15386)
   enzyme: cytochrome P450 dependent 16β-hydroxy-β-amyrin epoxidase [Avena strigosa], encoded by CYP51H10 (A1BQV1)
6. 12,13β-epoxy-16β-hydroxy-β-amyrin => monodeglucosyl des-acyl avenacin A (RXN-15392)
   no enzyme is linked to this step in the database
   follows step 3
7. UDP-α-D-glucose + monodeglucosyl des-acyl avenacin A => des-acyl avenacin A + UDP + H+ (EC 2.4.1.-; RXN-15391)
   enzyme: monodeglucosyl des-acylavenacin A glucosyltransferase, gene not recorded
   enzyme: monodeglucosyl des-acylavenacin A glucosyltransferase [Avena strigosa], encoded by SAD3, SAD4
8. S-adenosyl-L-methionine + anthranilate => H+ + S-adenosyl-L-homocysteine + N-methylanthranilate (EC 2.1.1.111; ANTHRANILATE-N-METHYLTRANSFERASE-RXN)
   enzyme: anthranilate N-methyltransferase [Avena strigosa], encoded by SAD9 (M4HXR6); located in cytosol
   enzyme: anthranilate N-methyltransferase [Ruta graveolens], encoded by ANMT (A9X7L0)
9. UDP-α-D-glucose + N-methylanthranilate => N-methylanthraniloyl-β-D-glucopyranose + UDP (EC 2.4.1.-; RXN-15371)
   enzyme: UDP-glucose: N-methylanthranilate glucosyltransferase [Avena strigosa], encoded by UGT74H6 (C4MF58), SAD10 (C4MF47)
10. des-acyl avenacin A + N-methylanthraniloyl-β-D-glucopyranose => avenacin A-1 + D-glucopyranose (EC 2.3.1.-; RXN-15388)
   enzyme: SCPL N-methylanthraniloyl-β-D-glucose desacyl-avenacin A acyltransferase, gene not recorded (protein large subunit SCPL1 + small subunit SCPL1)
   enzyme: des-acyl avenacin A acyltransferase [Avena strigosa], encoded by SAD7
   follows step 7
11. des-acyl avenacin A + benzoyl-β-D-glucopyranose => avenacin A-2 + D-glucopyranose (EC 2.3.1.-; RXN-15389)
   enzyme: SCPL benzoyl-β-D-glucose desacyl avenacin A acyltransferase, gene not recorded (protein large subunit SCPL1 + small subunit SCPL1)
   enzyme: des-acyl avenacin A  acyltransferase [Avena strigosa], encoded by SAD7
   follows step 7
12. UDP-α-D-glucose + anthranilate => anthraniloyl-O-glucopyranose + UDP (EC 2.4.1.-; RXN-11853)
   enzyme: UDP-glucose: anthranilate glucosyltransferase [Avena strigosa], encoded by SAD10 (C4MF47), UGT74H6 (C4MF58)
   enzyme: anthranilate glucosyltransferase [Arabidopsis thaliana], encoded by AT2G43820 (At2g43820)
13. des-acyl avenacin A + anthraniloyl-O-glucopyranose => des-methyl avenacin A-1 + D-glucopyranose (EC 2.3.1.-; RXN-15390)
   enzyme: SCPL anthraniloyl-O-glucose desacyl-avenacin A acyltransferase, gene not recorded (protein large subunit SCPL1 + small subunit SCPL1)
   enzyme: des-acyl avenacin A acylglucoside ltransferase [Avena strigosa], encoded by SAD7
   follows step 7

Genes (26): TAS, TTS1, BgbAS, RsM2, OSCPNY1, FRS, SAD1, KcMS, GLS, AS1, bas1, TTS2, RsM1, LUP1, LUP2, bAS1, AS, CYP51H10, SAD3, SAD4, SAD9, ANMT, UGT74H6, SAD10, SAD7, AT2G43820
